PCLO: pathway-derived functional interactions
Reactome functional interaction network. Organism: Homo sapiens.

PCLO is functionally linked, without direction, to [same complex] BSN, CTBP2, DNAJC5, OTOF, RAB3A, SLC17A8, SYN1, SYP, VAMP2.
PCLO is functionally linked, without direction, to [shared input] SNAP25, STX1A.